F420H2:quinone oxidoreductase subunit D
KEGG ortholog K22173
Symbol: fqoD
EC: 1.1.98.4

[Functional classification]
KEGG Orthology (KO) > Not Included in Pathway or Brite > Unclassified: metabolism > Enzymes with EC numbers
Enzymes > 1. Oxidoreductases > 1.1  Acting on the CH-OH group of donors > 1.1.98  With other, known, physiological acceptors > 1.1.98.4  F420H2:quinone oxidoreductase

[Cross-references]
COG: COG0649
GO: 0052755

[References]
Bruggemann H et al. Structure of the F420H2:quinone oxidoreductase of Archaeoglobus fulgidus identification and overproduction of the F420H2-oxidizing subunit. Eur J Biochem 267:5810-4 (2000) doi:10.1046/j.1432-1327.2000.01657.x
